Relations between molecules in a Homo sapiens pathway from PathBank.
These relations were computed from reaction records, so a cited paper may support only one of the underlying steps.

- ATP is used to produce adenosine 5'-monophosphate, diphosphate(4-).

Genes (0): 
Small molecules (3): ATP; adenosine 5'-monophosphate; diphosphate(4-)

Pathway: Rolitetracycline Action Pathway